Disease: FXS
Species: Homo sapiens
Database: PhosphoSitePlus disease-associated sites

Proteins with other changes (1):
- FMR1 (fragile X messenger ribonucleoprotein 1): R546-me mutation of site (arginine to a histidine); PMID 10518318
